Pathway: D-glycero-D-manno-heptose 7-phosphate biosynthesis
Organism: Burkholderia pseudomallei (strain 1710b)

Class: Carbohydrate biosynthesis

Sub-pathway: D-glycero-alpha-D-manno-heptose 7-phosphate and D-glycero-beta-D-manno-heptose 7-phosphate from sedoheptulose 7-phosphate
Step 1 of 1: Phosphoheptose isomerase, gene gmhA (BURPS1710b_3291), UniProt Q3JP41, EC 5.3.1.28
  2 D-sedoheptulose 7-phosphate = D-glycero-alpha-D-manno-heptose 7-phosphate + D-glycero-beta-D-manno-heptose 7-phosphate [RHEA:27489]
  Cofactors: Zn(2+)
  Location: Cytoplasm
  Function: Catalyzes the isomerization of sedoheptulose 7-phosphate in D-glycero-D-manno-heptose 7-phosphate.
  Evidence for the pathway: by sequence model
